# Prochlorperazine
KEGG drug group DG00876

Class:
Neuropsychiatric agent
DG01478  Dopamine antagonist
DG01474  Dopamine D2-receptor antagonist
DG03200  Antipsychotic agent
DG01905  Phenothiazine antipsychotics

Members:
D00493  Prochlorperazine (JAN/USP/INN)  <US>
D00479  Prochlorperazine maleate (JP19/USP)  <JP/US>
D02022  Prochlorperazine mesilate (JAN)  <JP>
D02609  Prochlorperazine edisylate (USP)  <US>

Comment:
ATC code: N05AB04
